Data on one enzyme class from the literature (BRENDA) (part 6 of 6)

Renaturation:
- SecA2-His6 protein is purified from inclusion bodies and refolded; Streptococcus parasanguinis [Chen 2006]

Enzyme: EC 7.4.2.5: bacterial ABC-type protein transporter.
Names used:
- ABC transport; Homo sapiens [Demirel 2010]
- ABCB10; Homo sapiens [Herget 2006]
- ABCB2; Homo sapiens [Herget 2006]
- ABCB3; Homo sapiens [Herget 2006]
- ABCB8; Homo sapiens [Herget 2006, Elliott 2009]
- ABCB9; Homo sapiens, Rattus norvegicus [Herget 2006, Demirel 2007, Zhao 2008, Ohara 2008, Kawai 2009, Demirel 2010, Tumulka 2013]
- ATP-binding cassette transport; Homo sapiens [Demirel 2010]
- ATPase SecA; Escherichia coli [de Keyzer 2005]
- chloroplast protein-transporting ATPase; Escherichia coli [Or 2007]
- complex TAPL; Homo sapiens [Demirel 2010]
- dipeptide permease; Escherichia coli [Jensen 2012]
- H+/peptide cotransporter; Homo sapiens, Rattus norvegicus [Geissler 2010]
- haemolysin B transporter; Escherichia coli [Zaitseva 2005]
- HAF-4; Caenorhabditis elegans [Kawai 2009]
- HAF-9; Caenorhabditis elegans [Kawai 2009]
- HlyB; Escherichia coli [Kranitz 2002, Benabdelhak 2005]
- lysosomal peptide transporter TAPL; Homo sapiens [Kawai 2009]
- lysosomal transport complex ABCB9; Homo sapiens [Zhao 2008]
- Mdl1; Saccharomyces cerevisiae [Janas 2003]
- PaSecA; Pseudomonas aeruginosa [Yu 2006]
- PepT1; Fundulus heteroclitus, Homo sapiens, Mus musculus, Rattus norvegicus, Anguilla japonica, Oryctolagus cuniculus [Bucking 2012, Geissler 2010, Flaten 2011, Wuensch 2013, Ahn 2013, Brandsch 2013, Poirier 2012, Yang 2013, Warsi 2015, Beale 2015]
- PEPT2; Rattus norvegicus, Oryctolagus cuniculus [Geissler 2010, Warsi 2015, Beale 2015]
- peptide transporter; Mus musculus, Homo sapiens, Rattus norvegicus, Arabidopsis thaliana [Wuensch 2013, Tumulka 2013, Komarova 2012]
- peptide transporter 1; Anguilla japonica, Homo sapiens, Rattus norvegicus, Oryctolagus cuniculus [Ahn 2013, Poirier 2012, Warsi 2015]
- peptide transporter 2; Oryctolagus cuniculus [Warsi 2015]
- peptide-transporting ATPase; Homo sapiens, Rattus norvegicus, Mus musculus [Koch 2006, Keusekotten 2006, Ernst 2006, Perria 2006, Demirel 2007, Papadopoulos 2007, Zhao 2008, Plewnia 2007]
- preprotein translocase ATPase; Escherichia coli [Papanikou 2005]
- preprotein translocation ATPase SecA; Thermus thermophilus [Vassylyeva 2006]
- proton-coupled oligopeptide transporter 1; Mus musculus [Yang 2013]
- PTR1; Arabidopsis thaliana [Hammes 2010]
- PTR2 (isoform); Arabidopsis thaliana [Komarova 2012]
- PTR4; Arabidopsis thaliana [Weichert 2012]
- PTR4 (isoform); Arabidopsis thaliana [Komarova 2012]
- PTR6; Oryza sativa, Arabidopsis thaliana [Ouyang 2010, Weichert 2012]
- PTR6 (isoform); Arabidopsis thaliana [Komarova 2012]
- Sap transporter; Haemophilus influenzae [Shelton 2011]
- Sec translocase; Escherichia coli [Nouwen 2009]
- SecA; Escherichia coli, Streptococcus parasanguinis, Bacteria, Pseudomonas aeruginosa, Corynebacterium glutamicum, Rickettsia typhi, Streptococcus gordonii, Dickeya chrysanthemi, Mycolicibacterium smegmatis, Mycobacterium tuberculosis, Thermotoga maritima, Bacillus subtilis [Papanikou 2005, Or 2005, Or 2007, Chen 2006, Wang 2008, Hou 2008, Mori 2006, Sugai 2007, Jilaveanu 2007, Erlandson 2008a, Robson 2007, Mori Hiroyuk 2006, Yu 2006, Ahn 2009, Caspers 2008, Robson 2009, Ammerman 2008, Das 2008, Bensing 2009, Douet 2009, Mao 2009, Rigel 2009, Cooper 2008, Nouwen 2009, Zimmer 2008]
- SecA; further papers [Erlandson 2008b, Yu 2013]
- SecA ATPase; Escherichia coli, Bacteria, Pseudomonas aeruginosa [Wang 2008, Hou 2008, Mori 2006, Sugai 2007, Jilaveanu 2007, Erlandson 2008a, Robson 2007, Mori Hiroyuk 2006, Yu 2006]
- SecA ATPase activity; Escherichia coli [Ahn 2009, Nouwen 2009]
- SecA protein; Escherichia coli [Jilaveanu 2005]
- SecA1; Streptococcus parasanguinis, Mycobacterium tuberculosis, Corynebacterium glutamicum, Mycolicibacterium smegmatis [Chen 2006, Hou 2008, Caspers 2008, Rigel 2009]
- SecA1 ATPase; Mycobacterium tuberculosis [Hou 2008]
- SecA2; Mycobacterium tuberculosis, Streptococcus parasanguinis, Mycolicibacterium smegmatis, Corynebacterium glutamicum, Listeria monocytogenes [Kurtz 2006, Chen 2006, Gibbons 2007, Hou 2008, Caspers 2008, Rigel 2009, Rahmoun 2011, Feltcher 2015]
- SecA2 (transporter system component specializing in the cell-surface glycoprotein GspB); Streptococcus gordonii [Bensing 2009]
- SecA2 ATPase; Mycobacterium tuberculosis, Mycolicibacterium smegmatis [Gibbons 2007, Hou 2008]
- SLC15A1b; Fundulus heteroclitus [Bucking 2012]
- solute carrier 15A1; Mus musculus [Yang 2013]
- TAP; Homo sapiens, Rattus norvegicus, Mus musculus [Koch 2006, Keusekotten 2006, Ernst 2006, Perria 2006, Papadopoulos 2007, Plewnia 2007, Herget 2011]
- TAP-like; Homo sapiens [Kawai 2009]
- TAP-like transporter; Homo sapiens [Demirel 2007]
- TAP1; Homo sapiens [Herget 2006]
- TAP2; Homo sapiens [Herget 2006]
- TAPL; Homo sapiens, Rattus norvegicus [Demirel 2007, Zhao 2008, Ohara 2008, Demirel 2010, Tumulka 2013]
- translocation ATPase SecA; Thermus thermophilus [Vassylyev 2006]
- transporter associated with antigen processing-like; Homo sapiens, Rattus norvegicus [Ohara 2008, Demirel 2010]
- tripeptide permease; Escherichia coli [Jensen 2012]
- TtSecA; Thermus thermophilus [Vassylyev 2006]
- YdgR; Escherichia coli [Malle 2011]
- Yjdl; Escherichia coli [Jensen 2012]

References:
[Kranitz 2002] Kranitz, L.; Benabdelhak, H.; Horn, C.; Blight, M.A.; Holland, I.B.; Schmitt, L. Crystallization and preliminary X-ray analysis of the ATP-binding domain of the ABC transporter haemolsin B from Escherichia coli (2002), Acta Crystallogr. Sect. D, 58, 539-541.
[Janas 2003] Janas, E.; Hofacker, M.; Chen, M.; Gompf, S.; van der Does, C.; Tampe, R. The ATP hydrolysis cycle of the nucleotide-binding domain of the mitochondrial ATP-binding cassette transporter Mdl1p (2003), J. Biol. Chem., 278, 26862-26869.
[Vassylyeva 2006] Vassylyeva, M.N.; Mori, H.; Tsukazaki, T.; Yokoyama, S.; Tahirov, T.H.; Ito, K.; Vassylyev, D.G. Cloning, expression, purification, crystallization and initial crystallographic analysis of the preprotein translocation ATPase SecA from Thermus thermophilus (2006), Acta Crystallogr. Sect. F, F62, 909-912.
[Benabdelhak 2005] Benabdelhak, H.; Schmitt, L.; Horn, C.; Jumel, K.; Blight, M.A.; Holland, I.B. Positive co-operative activity and dimerization of the isolated ABC ATPase domain of HlyB from Escherichia coli (2005), Biochem. J., 386, 489-495.
[Zaitseva 2005] Zaitseva, J.; Jenewein, S.; Wiedenmann, A.; Benabdelhak, H.; Holland, I.B.; Schmitt, L. Functional characterization and ATP-induced dimerization of the isolated ABC-domain of the haemolysin B transporter (2005), Biochemistry, 44, 9680-9690.
[Kurtz 2006] Kurtz, S.; McKinnon, K.P.; Runge, M.S.; Ting, J.P.; Braunstein, M. The SecA2 secretion factor of Mycobacterium tuberculosis promotes growth in macrophages and inhibits the host immune response (2006), Infect. Immun., 74, 6855-6864.
[de Keyzer 2005] de Keyzer, J.; van der Sluis, E.O.; Spelbrink, R.E.; Nijstad, N.; de Kruijff, B.; Nouwen, N.; van der Does, C.; Driessen, A.J. Covalently dimerized SecA is functional in protein translocation (2005), J. Biol. Chem., 280, 35255-35260.
[Papanikou 2005] Papanikou, E.; Karamanou, S.; Baud, C.; Frank, M.; Sianidis, G.; Keramisanou, D.; Kalodimos, C.G.; Kuhn, A.; Economou, A. Identification of the preprotein binding domain of SecA (2005), J. Biol. Chem., 280, 43209-43217.
[Or 2005] Or, E.; Boyd, D.; Gon, S.; Beckwith, J.; Rapoport, T. The bacterial ATPase SecA functions as a monomer in protein translocation (2005), J. Biol. Chem., 280, 9097-9105.
[Vassylyev 2006] Vassylyev, D.G.; Mori, H.; Vassylyeva, M.N.; Tsukazaki, T.; Kimura, Y.; Tahirov, T.H.; Ito, K. Crystal structure of the translocation ATPase SecA from Thermus thermophilus reveals a parallel, head-to-head dimer (2006), J. Mol. Biol., 364, 248-258.
[Herget 2006] Herget, M.; Tampe, R. Intracellular peptide transporters in human - compartmentalization of the "peptidome" (2006), Pflugers Arch., 453, 591-600.
[Jilaveanu 2005] Jilaveanu, L.B.; Zito, C.R.; Oliver, D. Dimeric SecA is essential for protein translocation (2005), Proc. Natl. Acad. Sci. USA, 102, 7511-7516.
[Koch 2006] Koch, J.; Guntrum, R.; Tampe, R. The first N-terminal transmembrane helix of each subunit of the antigenic peptide transporter TAP is essential for independent tapasin binding (2006), FEBS Lett., 580, 4091-4096.
[Or 2007] Or, E.; Rapoport, T. Cross-linked SecA dimers are not functional in protein translocation (2007), FEBS Lett., 581, 2616-2620.
[Chen 2006] Chen, Q.; Wu, H.; Kumar, R.; Peng, Z.; Fives-Taylor, P.M. SecA2 is distinct from SecA in immunogenic specificity, subcellular distribution and requirement for membrane anchoring in Streptococcus parasanguis (2006), FEMS Microbiol. Lett., 264, 174-181.
[Gibbons 2007] Gibbons, H.S.; Wolschendorf, F.; Abshire, M.; Niederweis, M.; Braunstein, M. Identification of two Mycobacterium smegmatis lipoproteins exported by a SecA2-dependent pathway (2007), J. Bacteriol., 189, 5090-5100.
[Wang 2008] Wang, H.; Na, B.; Yang, H.; Tai, P.C. Additional in vitro and in vivo evidence for SecA functioning as dimers in the membrane: dissociation into monomers is not essential for protein translocation in Escherichia coli (2008), J. Bacteriol., 190, 1413-1418.
[Hou 2008] Hou, J.M.; DLima, N.G.; Rigel, N.W.; Gibbons, H.S.; McCann, J.R.; Braunstein, M.; Teschke, C.M. ATPase activity of Mycobacterium tuberculosis SecA1 and SecA2 proteins and its importance to SecA2 function in macrophages (2008), J. Bacteriol., 190, 4880-4887.
[Keusekotten 2006] Keusekotten, K.; Leonhardt, R.M.; Ehses, S.; Knittler, M.R. Biogenesis of functional antigenic peptide transporter TAP requires assembly of pre-existing TAP1 with newly synthesized TAP2 (2006), J. Biol. Chem., 281, 17545-17551.
[Ernst 2006] Ernst, R.; Koch, J.; Horn, C.; Tampe, R.; Schmitt, L. Engineering ATPase activity in the isolated ABC cassette of human TAP1 (2006), J. Biol. Chem., 281, 27471-27480.
[Mori 2006] Mori, H.; Ito, K. The long alpha-helix of SecA is important for the ATPase coupling of translocation (2006), J. Biol. Chem., 281, 36249-36256.
[Perria 2006] Perria, C.L.; Rajamanickam, V.; Lapinski, P.E.; Raghavan, M. Catalytic site modifications of TAP1 and TAP2 and their functional consequences (2006), J. Biol. Chem., 281, 39839-39851.
[Sugai 2007] Sugai, R.; Takemae, K.; Tokuda, H.; Nishiyama, K. Topology inversion of SecG is essential for cytosolic SecA-dependent stimulation of protein translocation (2007), J. Biol. Chem., 282, 29540-29548.
[Demirel 2007] Demirel, O.; Waibler, Z.; Kalinke, U.; Gruenebach, F.; Appel, S.; Brossart, P.; Hasilik, A.; Tampe, R.; Abele, R. Identification of a lysosomal peptide transport system induced during dendritic cell development (2007), J. Biol. Chem., 282, 37836-37843.
[Jilaveanu 2007] Jilaveanu, L.B.; Oliver, D.B. In vivo membrane topology of Escherichia coli SecA ATPase reveals extensive periplasmic exposure of multiple functionally important domains clustering on one face of SecA (2007), J. Biol. Chem., 282, 4661-4668.
[Papadopoulos 2007] Papadopoulos, M.; Momburg, F. Multiple residues in the transmembrane helix and connecting peptide of mouse tapasin stabilize the transporter associated with the antigen-processing TAP2 subunit (2007), J. Biol. Chem., 282, 9401-9410.
[Erlandson 2008a] Erlandson, K.J.; Or, E.; Osborne, A.R.; Rapoport, T.A. Analysis of Polypeptide Movement in the SecY Channel during SecA-mediated Protein Translocation (2008), J. Biol. Chem., 283, 15709-15715.
[Zhao 2008] Zhao, C.; Haase, W.; Tampe, R.; Abele, R. Peptide specificity and lipid activation of the lysosomal transport complex ABCB9 (TAPL) (2008), J. Biol. Chem., 283, 17083-17091.
[Plewnia 2007] Plewnia, G.; Schulze, K.; Hunte, C.; Tampe, R.; Koch, J. Modulation of the antigenic peptide transporter TAP by recombinant antibodies binding to the last five residues of TAP1 (2007), J. Mol. Biol., 369, 95-107.
[Robson 2007] Robson, A.; Booth, A.E.; Gold, V.A.; Clarke, A.R.; Collinson, I. A large conformational change couples the ATP binding site of SecA to the SecY protein channel (2007), J. Mol. Biol., 374, 965-976.
[Mori Hiroyuk 2006] Mori Hiroyuk, M.H.; Ito Koreak, I.K. Different modes of SecY-SecA interactions revealed by site-directed in vivo photo-cross-linking (2006), Proc. Natl. Acad. Sci. USA, 103, 16159-16164.
[Yu 2006] Yu, L.; Yang, H.; Tai, P.C. Expression and purification of Pseudomonas aeruginosa SecA N-terminal domain: stimulation of ATPase activity of the SecAL43P mutant protein (2006), Protein Expr. Purif., 47, 629-633.
[Ahn 2009] Ahn, T.; Yun, C.H. Ca(2+)-induced stimulation of the membrane binding of Escherichia coli SecA and its association with signal peptides of secretory proteins (2009), Arch. Biochem. Biophys., 486, 125-131.
[Caspers 2008] Caspers, M.; Freudl, R. Corynebacterium glutamicum possesses two secA homologous genes that are essential for viability (2008), Arch. Microbiol., 189, 605-610.
[Ohara 2008] Ohara, T.; Ohashi-Kobayashi, A.; Maeda, M. Biochemical characterization of transporter associated with antigen processing (TAP)-like (ABCB9) expressed in insect cells (2008), Biol. Pharm. Bull., 31, 1-5.
[Robson 2009] Robson, A.; Carr, B.; Sessions, R.B.; Collinson, I. Synthetic peptides identify a second periplasmic site for the plug of the SecYEG protein translocation complex (2009), FEBS Lett., 583, 207-212.
[Ammerman 2008] Ammerman, N.C.; Rahman, M.S.; Azad, A.F. Characterization of Sec-translocon-dependent extracytoplasmic proteins of Rickettsia typhi (2008), J. Bacteriol., 190, 6234-6242.
[Das 2008] Das, S.; Stivison, E.; Folta-Stogniew, E.; Oliver, D. Reexamination of the role of the amino terminus of SecA in promoting its dimerization and functional state (2008), J. Bacteriol., 190, 7302-7307.
[Bensing 2009] Bensing, B.A.; Sullam, P.M. Characterization of Streptococcus gordonii SecA2 as a paralogue of SecA (2009), J. Bacteriol., 191, 3482-3491.
[Douet 2009] Douet, V.; Expert, D.; Barras, F.; Py, B. Erwinia chrysanthemi iron metabolism: the unexpected implication of the inner membrane platform within the type II secretion system (2009), J. Bacteriol., 191, 795-804.
[Mao 2009] Mao, C.; Hardy, S.J.; Randall, L.L. Maximal efficiency of coupling between ATP hydrolysis and translocation of polypeptides mediated by SecB requires two protomers of SecA (2009), J. Bacteriol., 191, 978-984.
[Rigel 2009] Rigel, N.W.; Gibbons, H.S.; McCann, J.R.; McDonough, J.A.; Kurtz, S.; Braunstein, M. The Accessory SecA2 System of Mycobacteria Requires ATP Binding and the Canonical SecA1 (2009), J. Biol. Chem., 284, 9927-9936.
[Cooper 2008] Cooper, D.B.; Smith, V.F.; Crane, J.M.; Roth, H.C.; Lilly, A.A.; Randall, L.L. SecA, the motor of the secretion machine, binds diverse partners on one interactive surface (2008), J. Mol. Biol., 382, 74-87.
[Nouwen 2009] Nouwen, N.; Berrelkamp, G.; Driessen, A.J. Charged amino acids in a preprotein inhibit SecA-dependent protein translocation (2009), J. Mol. Biol., 386, 1000-1010.
[Kawai 2009] Kawai, H.; Tanji, T.; Shiraishi, H.; Yamada, M.; Iijima, R.; Inoue, T.; Kezuka, Y.; Ohashi, K.; Yoshida, Y.; Tohyama, K.; Gengyo-Ando, K.; Mitani, S.; Arai, H.; Ohashi-Kobayashi, A.; Maeda, M. Normal formation of a subset of intestinal granules in Caenorhabditis elegans requires ABC transporters HAF-4 and HAF-9, which are highly homologous to human lysosomal peptide transporter TAPL (TAP-like) (2009), Mol. Biol. Cell, 20, 2979-2990.
[Elliott 2009] Elliott, A.M.; Al-Hajj, M. ABCB8 mediates doxorubicin resistance in melanoma cells by protecting the mitochondrial genome (2009), Mol. Cancer Res., 7, 79-87.
[Zimmer 2008] Zimmer, J.; Nam, Y.; Rapoport, T.A. Structure of a complex of the ATPase SecA and the protein-translocation channel (2008), Nature, 455, 936-943.
[Erlandson 2008b] Erlandson, K.J.; Miller, S.B.; Nam, Y.; Osborne, A.R.; Zimmer, J.; Rapoport, T.A. A role for the two-helix finger of the SecA ATPase in protein translocation (2008), Nature, 455, 984-987.
[Demirel 2010] Demirel, O.; Bangert, I.; Tampé, R.; Abele, R. Tuning the cellular trafficking of the lysosomal peptide transporter TAPL by its N-terminal domain (2010), Traffic, 11, 383-393.
[Bucking 2012] Bucking, C.; Schulte, P. Environmental and nutritional regulation of expression and function of two peptide transporter (PepT1) isoforms in a euryhaline teleost (2012), Comp. Biochem. Physiol. A, 161, 379-387.
[Geissler 2010] Geissler, S.; Zwarg, M.; Knütter, I.; Markwardt, F.; Brandsch, M. The bioactive dipeptide anserine is transported by human proton-coupled peptide transporters (2010), FEBS J., 277, 790-795.
[Rahmoun 2011] Rahmoun, M.; Gros, M.; Campisi, L.; Bassand, D.; Lazzari, A.; Massiera, C.; Narni-Mancinelli, E.; Gounon, P.; Lauvau, G. Priming of protective anti-Listeria monocytogenes memory CD8+ T cells requires a functional SecA2 secretion system (2011), Infect. Immun., 79, 2396-2403.
[Hammes 2010] Hammes, U.; Meier, S.; Dietrich, D.; Ward, J.; Rentsch, D. Functional properties of the Arabidopsis peptide transporters AtPTR1 and AtPTR5 (2010), J. Biol. Chem., 285, 39710-39717.
[Malle 2011] Malle, E.; Zhou, H.; Neuhold, J.; Spitzenberger, B.; Klepsch, F.; Pollak, T.; Bergner, O.; Ecker, G.; Stolt-Bergner, P. Random mutagenesis of the prokaryotic peptide transporter YdgR identifies potential periplasmic gating residues (2011), J. Biol. Chem., 286, 23121-23131.
[Flaten 2011] Flaten, G.; Kottra, G.; Stensen, W.; Isaksen, G.; Karstad, R.; Svendsen, J.; Daniel, H.; Svenson, J. In vitro characterization of human peptide transporter hPEPT1 interactions and passive permeation studies of short cationic antimicrobial peptides (2011), J. Med. Chem., 54, 2422-2432.
[Ouyang 2010] Ouyang, J.; Cai, Z.; Xia, K.; Wang, Y.; Duan, J.; Zhang, M. Identification and analysis of eight peptide transporter homologs in rice (2010), Plant Sci., 179, 374-382.
[Weichert 2012] Weichert, A.; Brinkmann, C.; Komarova, N.; Dietrich, D.; Thor, K.; Meier, S.; Grotemeyer, M.; Rentsch, D. AtPTR4 and AtPTR6 are differentially expressed, tonoplast-localized members of the peptide transporter/nitrate transporter 1 (PTR/NRT1) family (2012), Planta, 235, 311-323.
[Shelton 2011] Shelton, C.; Raffel, F.; Beatty, W.; Johnson, S.; Mason, K. Sap transporter mediated import and subsequent degradation of antimicrobial peptides in Haemophilus (2011), PLoS Pathog., 7, e1002360.
[Herget 2011] Herget, M.; Baldauf, C.; Schölz, C.; Parcej, D.; Wiesmüller, K.; Tampe, R.; Abele, R.; Bordignon, E. Conformation of peptides bound to the transporter associated with antigen processing (TAP) (2011), Proc. Natl. Acad. Sci. USA, 108, 1349-1354.
[Jensen 2012] Jensen, J.; Ernst, H.; Wang, X.; Hald, H.; Ditta, A.; Ismat, F.; Rahman, M.; Mirza, O. Functional investigation of conserved membrane-embedded glutamate residues in the proton-coupled peptide transporter YjdL (2012), Protein Pept. Lett., 19, 282-287.
[Wuensch 2013] Wuensch, T.; Schulz, S.; Ullrich, S.; Lill, N.; Stelzl, T.; Rubio-Aliaga, I.; Loh, G.; Chamaillard, M.; Haller, D.; Daniel, H. The peptide transporter PEPT1 is expressed in distal colon in rodents and humans and contributes to water absorption (2013), Am. J. Physiol. Gastrointest. Liver Physiol., 305, G66-G73.
[Ahn 2013] Ahn, H.; Yamada, Y.; Okamura, A.; Tsukamoto, K.; Kaneko, T.; Watanabe, S. Intestinal expression of peptide transporter 1 (PEPT1) at different life stages of Japanese eel, Anguilla japonica (2013), Comp. Biochem. Physiol. B, 166, 157-164.
[Brandsch 2013] Brandsch, M. Drug transport via the intestinal peptide transporter PepT1 (2013), Curr. Opin. Pharmacol., 13, 881-887.
[Poirier 2012] Poirier, A.; Belli, S.; Funk, C.; Otteneder, M.B.; Portmann, R.; Heinig, K.; Prinssen, E.; Lazic, S.E.; Rayner, C.R.; Hoffmann, G.; Singer, T.; Smith, D.E.; Schuler, F. Role of the intestinal peptide transporter PEPT1 in oseltamivir absorption: in vitro and in vivo studies (2012), Drug Metab. Dispos., 40, 1556-1565.
[Yang 2013] Yang, B.; Hu, Y.; Smith, D.E. Impact of peptide transporter 1 on the intestinal absorption and pharmacokinetics of valacyclovir after oral dose escalation in wild-type and PepT1 knockout mice (2013), Drug Metab. Dispos., 41, 1867-1874.
[Yu 2013] Yu, D.; Wowor, A.J.; Cole, J.L.; Kendall, D.A. Defining the Escherichia coli SecA dimer interface residues through in vivo site-specific photo-cross-linking (2013), J. Bacteriol., 195, 2817-2825.
[Tumulka 2013] Tumulka, F.; Roos, C.; Loehr, F.; Bock, C.; Bernhard, F.; Doetsch, V.; Abele, R. Conformational stabilization of the membrane embedded targeting domain of the lysosomal peptide transporter TAPL for solution NMR (2013), J. Biomol. NMR, 57, 141-154.
[Feltcher 2015] Feltcher, M.E.; Gunawardena, H.P.; Zulauf, K.E.; Malik, S.; Griffin, J.E.; Sassetti, C.M.; Chen, X.; Braunstein, M. Label-free quantitative proteomics reveals a role for the Mycobacterium tuberculosis SecA2 pathway in exporting solute binding proteins and Mce transporters to the cell wall (2015), Mol. Cell. Proteomics, 14, 1501-1516.
[Warsi 2015] Warsi, J.; Hosseinzadeh, Z.; Elvira, B.; Pelzl, L.; Shumilina, E.; Zhang, D.E.; Lang, K.S.; Lang, P.A.; Lang, F. USP18 sensitivity of peptide transporters PEPT1 and PEPT2 (2015), PLoS ONE, 10, e0129365.
[Beale 2015] Beale, J.H.; Parker, J.L.; Samsudin, F.; Barrett, A.L.; Senan, A.; Bird, L.E.; Scott, D.; Owens, R.J.; Sansom, M.S.; Tucker, S.J.; Meredith, D.; Fowler, P.W.; Newstead, S. Crystal structures of the extracellular domain from PepT1 and PepT2 provide novel insights into mammalian peptide transport (2015), Structure, 23, 1889-1899.
[Komarova 2012] Komarova, N.; Meier, S.; Meier, A.; Grotemeyer, M.; Rentsch, D. Determinants for Arabidopsis peptide transporter targeting to the tonoplast or plasma membrane (2012), Traffic, 13, 1090-1105.